EC 3.4.19.12: ubiquitinyl hydrolase 1 (BRENDA) (part 11 of 12)
Reaction: Thiol-dependent hydrolysis of ester, thioester, amide, peptide and isopeptide bonds formed by the C-terminal Gly of ubiquitin (a 76-residue protein attached to proteins as an intracellular targeting signal)

Protein in Saccharomyces cerevisiae: studied in [Mildner 1999, Liu 1989, Matsui 1982, Nikko 2007a, Yu 2007, Nikko 2007b]; Doa4p ubiquitin isopeptidase [Dupre 2001, Kaitna 2002]; YUH1 (P35127) [Moon 2007]
Natural substrates and products in Saccharomyces cerevisiae: enzyme regulation [Dupre 2001]; ubiquitin-protein + H2O -> ubiquitin + protein (involved in endocytotic pathway of plasma membrane proteins) [Dupre 2001]; ubiquitin-protein + H2O -> ubiquitin + protein (Doap4 enzyme form plays a general role in deubiquination of membrane-bound proteins) [Dupre 2001]; ubiquitin-protein + H2O -> ubiquitin + protein [Kaitna 2002]
Substrates and products in Saccharomyces cerevisiae: (His)8-Ub-CTAPIII + H2O -> (His)8-Ub + CTAPII (Ub i.e ubiquitin, CTAPII i.e. connective tissue-activating peptide) [Mildner 1999]; ubiquitin-carboxyl extension protein + H2O -> ubiquitin + ubiquitin-carboxyl extension protein (carboxyl extension protein of 38 amino acids) [Liu 1989]; ubiquitin-Cys + H2O -> ubiquitin + Cys [Liu 1989]; ubiquitin-Cys-Cys + H2O -> ubiquitin + Cys-Cys [Liu 1989]; conjugate of histone H2A and ubiquitin + H2O -> ubiquitin + histone H2A (i.e. A24, structural chromatin protein, activity of the enzyme is confined to conjugates between ubiquitin and other proteins, formed through epsilon-(alpha-glycyl)lysine bonds) [Matsui 1982]; core histones and H1 are not cleaved [Matsui 1982]; ubiquitin-Fur4p-conjugate + H2O -> ubiquitin + Fur4p (ubiquitin is bound to the Fur4p protein via its Lys63) [Dupre 2001]; linear ubiquitin-beta-galactosidase + H2O -> ubiquitin + protein (recombinant fusion protein co-expressed with the enzyme in Escherichia coli) [Kaitna 2002]; Bro1-Doa4 interaction involves the C-terminal proline-rich domain of Bro1 and a conserved ELC box motif in Doa4 [Nikko 2007a]; ubiquitin + H2O -> ? [Nikko 2007a, Nikko 2007b]; ubiquitin-piscidin 1 + H2O -> ubiquitin + piscidin 1 [Moon 2007]; H6YUH1 is unable to hydrolyze the linkage of ubiquitin with human growth hormone [Yu 2007]; Z-Arg-Leu-Arg-Gly-Gly-7-amido-4-methylcoumarin + H2O -> ? [Yu 2007]; deubiquitination by Doa4 of cargo proteins and/or some components of the multivesicular body sorting machinery is essential to correct sorting of cargoes into the multivesicular body pathway [Nikko 2007b]
Metals and ions in Saccharomyces cerevisiae: divalent cations (most divalent cations, except Mg2+ and Ca2+ are inhibitory) [Matsui 1982]
Specific activity in Saccharomyces cerevisiae: 1.61 µmol/min/mg (YUH1H6) [Yu 2007]; 1.72 µmol/min/mg (H6YUH1) [Yu 2007]
Localisation in Saccharomyces cerevisiae: cytoplasm [Matsui 1982, Nikko 2007a]; endosome (cytosolic side) [Dupre 2001]; plasma membrane [Dupre 2001]; endosome (the C-terminal proline-rich domain of Bro1 participates in recruitment of the Doa4 ubiquitin hydrolase to the endosome) [Nikko 2007a]; endosome (the important function of Doa4 in Gap1 endocytosis operates at the late endosome stage) [Nikko 2007b]
Variants in Saccharomyces cerevisiae: enzyme deficient strain accumulates membrane-bound ubiquitin-conjugated Fur4p [Dupre 2001]; doa4delta (defect in endosomal localization) [Nikko 2007a]; W782R (is solely cytoplasmic, defect in endosomal localization, Bro1-Doa4 interaction is disrupted) [Nikko 2007a]; C571S (is unable to maintain normal ubiquitin levels. In doa4delta cells expressing C571S, CPS is missorted to the limiting membrane of the vacuole) [Nikko 2007b]; multivesicular body sorting of Gap1 is defective in a doa4delta mutant, which is not suppressed by restoring the ubiquitin pool. In the doa4delta ypt6delta strain, the pool of monomeric ubiquitin is as reduced as in the single doa4delta mutant [Nikko 2007b]
Molecular weight in Saccharomyces cerevisiae: 29000 Da (gel filtration, SDS-PAGE) [Liu 1989]
pH optimum in Saccharomyces cerevisiae: 8-8.5 [Matsui 1982]; 8.5 [Yu 2007]
Temperature optimum in Saccharomyces cerevisiae: 37 °C (assay at) [Matsui 1982]; 27 °C [Yu 2007]
Thermal stability in Saccharomyces cerevisiae: H6YUH1 shows 3.2 and 1.4 h of half lives at 4°C and 52°C, respectively. Immobilized YUH1 in 50% glycerol solution at -20°C results in 52% of decrease in specific activity for 7 days, corresponding to a 2.7fold increase compared with that of free YUH1 incubated in the same solution at 4°C [Yu 2007]
Storage in Saccharomyces cerevisiae: -20°C, 20 mM sodium phosphate buffer, pH 7.4, 100% glycerol [Moon 2007]
Cloning in Saccharomyces cerevisiae: co-expression of Doa4p with cyk-3 of Caenorhabditis elegans and ubiquitin-beta-galactosidase fusion protein in Escherichia coli [Kaitna 2002]; YUH gene ligated with the pET-23d vector, expressed in Escherichia coli Rosetta(DE3)pLysS [Moon 2007]; two plasmids with two types of YUH1 with the 6 histidine tag at the N-terminus (H6YUH1) or C-terminus (YUH1H6) expressed in Escherichia coli DH5alpha [Yu 2007]
Purification in Saccharomyces cerevisiae: partial [Liu 1989]; by two purification steps, gel filtration [Moon 2007]; by Ni-NTA affinity chromatography, to more than 90% homogeneity [Yu 2007]
Application in Saccharomyces cerevisiae: synthesis (used as molecular scissors for releasing a peptide or protein product) [Mildner 1999]; YUH effciently cleaves the ubiquitin-piscidin fusion protein, and since it can easily be prepared in the lab, it provides a cost-effective way of preparing the antimicrobial target peptide piscidin as compared to other systems [Moon 2007]; direct role of Doa4 in multivesicular body sorting pathway that is linked to its catalytic activity. Doa4 mediates a deubiquitination step required for sorting of CPS into the multivesicular body pathway [Nikko 2007b]
Names used in Saccharomyces cerevisiae: Doa4p ubiquitin isopeptidase [Dupre 2001]; Doa4 ubiquitin hydrolase [Nikko 2007a]; yeast ubiquitin hydrolase [Moon 2007, Nikko 2007b]; YUH [Moon 2007]; ubiquitin C-terminal hydrolase 1 [Yu 2007]; YUH1 [Yu 2007]; Doa4 [Nikko 2007b]

Protein in Gallus gallus: studied in [Woo 1997, Woo 1995, Matsui 1982, Baek 1997]
Substrates and products in Gallus gallus: UCH-1 releases ubiquitins that are conjugated to proteins or adjacend ubiquitin molecules by epsilonNH-isopeptide linkages as well as alphaNH-peptide bonds [Woo 1997]; poly-His tagged di-ubiquitin + H2O -> ubiquitin + ? [Woo 1997]; ubiquitin-alphaNH-MHISPPEPESEEEEHYC + H2O -> ubiquitin + MHISPPEPESEEEEHYC [Woo 1997, Woo 1995]; ubiquitin-carboxyl extension protein + H2O -> ubiquitin + ubiquitin-carboxyl extension protein (carboxyl extension protein of 80 amino acids) [Woo 1997, Woo 1995]; ubiquitin-carboxyl extension protein + H2O -> ubiquitin + ubiquitin-carboxyl extension protein (UCH-1) [Woo 1995]; ubiquitinyldihydrofolate reductase + H2O -> ubiquitin + dihydrofolate reductase (UCH-1) [Woo 1995]; conjugate of histone H2A and ubiquitin + H2O -> ubiquitin + histone H2A (i.e. A24, structural chromatin protein, activity of the enzyme is confined to conjugates between ubiquitin and other proteins, formed through epsilon-(alpha-glycyl)lysine bonds) [Matsui 1982]; core histones and H1 are not cleaved [Matsui 1982]; branched polyubiquitin + H2O -> ubiquitin (substrate is ligated to proteins via epsilon-NH-isopeptide bonds) [Baek 1997]; no activity with poly-His-tagged di-ubiquitin [Baek 1997]; ubiquitin-alpha-NH-dihydrofolate reductase + H2O -> ubiquitin + dihydrofolate reductase [Baek 1997]; ubiquitin-alpha-NH-MHISPPEPESEEEEHYC + H2O -> ubiquitin + MHISPPEPESEEEEHYC [Baek 1997]
Metals and ions in Gallus gallus: divalent cations (most divalent cations, except Mg2+ and Ca2+ are inhibitory) [Matsui 1982]
Activators (+) in Gallus gallus: poly-L-Arg (activation) [Woo 1995]; poly-L-Lys (activation) [Woo 1995]
Inhibitors (-) in Gallus gallus: iodoacetamide (Cys-residue for catalysis) [Woo 1997]; not inhibited by phenylmethylsulfonyl fluoride, 1,10-phenanthroline [Woo 1997]; ubiquitin-aldehyde [Woo 1997]; iodoacetamide [Woo 1995]; Ca2+ (59% inhibition at 5 mM) [Baek 1997]; KCl (92% inhibition at 0.2 M) [Baek 1997]; Mg2+ (61% inhibition at 5 mM) [Baek 1997]; Mn2+ (98% inhibition at 5 mM) [Baek 1997]; no inhibition by PMSF, EDTA, and o-phenanthroline [Baek 1997]; N-ethylmaleimide (UCH-8) [Baek 1997]; Ubiquitin aldehyde (UCH-8) [Baek 1997]
Localisation in Gallus gallus: cytoplasm [Matsui 1982]
Source tissue in Gallus gallus: muscle (pectoralis) [Woo 1997]; muscle [Woo 1995]; skeletal muscle (pectoralis) [Baek 1997]
Subunits in Gallus gallus: monomer (1 * 35000, SDS-PAGE) [Woo 1997]; dimer (2 * 130000, reducing SDS-PAGE) [Baek 1997]
Molecular weight in Gallus gallus: 35000 Da (gel filtration, SDS-PAGE) [Woo 1997]; 35000 Da (UCH-1, gel filtration) [Woo 1995]; 45000 Da (UCH-3, gel filtration) [Woo 1995]; 50000 Da (UCH-2, gel filtration) [Woo 1995]; 54000 Da (UCH-6, UCH-9, UCH-10, gel filtration) [Woo 1995]; 100000 Da (UCH-4, gel filtration) [Woo 1995]; 200000 Da (UCH-8, gel filtration) [Woo 1995]; 810000 Da (UCH-7, gel filtration) [Woo 1995]; 130000 Da (2 * 130000, reducing SDS-PAGE) [Baek 1997]; 240000 Da (UCH-8, gel filtration) [Baek 1997]
pH optimum in Gallus gallus: 8.5 [Woo 1997]; 8-8.5 [Matsui 1982]; 7.5-8 (UCH-8) [Baek 1997]; 7.8 (assay at) [Baek 1997]
pH range in Gallus gallus: 6-11 (inactive above and below) [Woo 1997]; 7-9 (little or no activity below pH 7.0 and above pH 9.0) [Baek 1997]
Temperature optimum in Gallus gallus: 37 °C (assay at) [Matsui 1982, Baek 1997]
Storage in Gallus gallus: -70°C [Woo 1995]
Purification in Gallus gallus: UCH-6 [Woo 1995]; UCH-8, to homogeneity [Baek 1997]
Names used in Gallus gallus: ubiquitin C-terminal hydrolase 8 [Baek 1997]; UCH [Baek 1997]; UCH-8 [Baek 1997]

Protein in Sus scrofa: studied in [Yi 2007, Susor 2007, Luo 2009]
Substrates and products in Sus scrofa: UCHL3 interacts with peripheral acrosomal plasma membrane proteins [Yi 2007]; ubiquitin-7-amido-4-methylcoumarin + H2O -> ubiquitin + 7-amino-4-methylcoumarin [Yi 2007]
Inhibitors (-) in Sus scrofa: Antibody (anti-UCH antibodies increase the rate of polyspermy during in vitro fertilization by reducing UCH enzymatic activity) [Yi 2007]; Ubiquitin aldehyde (specific nonpermeating UCH inhibitor, signficantly increases rates of sperm-zona pellucida penetration and polyspermy during in vitro fertilization by reducing UCH enzymatic activity in motile boar spermatozoa. Ipase-T and ubiquitin aldehyde cancel each other out when added concomitantly to the fertilization medium) [Yi 2007]
Localisation in Sus scrofa: cytoplasm (UCHL3 diffusely distributed in the zygotic cytoplasm after fertilization) [Yi 2007]
Source tissue in Sus scrofa: oocyte (UCHL1 present in the cortex, UCHL3 is primarly associated with the meiotic spindle of metaphase II ova) [Yi 2007]; Sertoli cell (UCHL3) [Yi 2007]; sperm (UCHL3 is localized to the acrosomal surface. UCHL1 is absent from the sperm surface) [Yi 2007]; spermatid (UCHL3 mainly localized to the round spermatids (acrosomal cap) and elongating spermatids (caudal manchette and acrosome)) [Yi 2007]; spermatogonium (UCHL1) [Yi 2007]; testis (UCHL1 and UCHL3) [Yi 2007]; oocyte (overall level of UCH-L1 increases during maturation) [Susor 2007]; gonocyte [Luo 2009]; in pigs, gonocytes and spermatogonia expressing UCH-L1 include the population expressing PLZF, a known determinant of undifferentiated spermatogonial stem cells, asymmetric segregation of UCH-L1 and PLZF in spermatogonia in vivo and in vitro, overview [Luo 2009]; spermatogonium (expression level of UCH-L1, high or low, is associated with spermatogonial stem cell self-renewal and differentiation, overview) [Luo 2009]; testis (UCH-L1 is exclusively expressed in spermatogonia among male germ cells. In the adult testis, UCH-L1, high or low, is expressed only in a single layer of spermatogonia at the basement membrane) [Luo 2009]
Molecular weight in Sus scrofa: 24000 Da (UCHL1 or UCHL3, Western blot analysis, immunocytochemistry) [Yi 2007]
Application in Sus scrofa: medicine (sperm acrosomal UCHs are involved in sperm-zona pellucida interactions and antipolyspermy defense. Modulation of spermal UCH activity may facilitate the management of polyspermy during in vitro fertilization and provide insights into male fertility. Recombinant UCHs reduce polyspermy and proportionally increase the rate of monospermic fertilization during in vitro fertilization. Oocyte-secreted UCHs are not necessary for antipolyspermy defense during in vitro fertilization) [Yi 2007]; essential role of UCH-L1 in oocyte maturation and in the completion of the first meiosis and its transition to anaphase [Susor 2007]
Names used in Sus scrofa: PGP9.5 [Yi 2007]; ubiquitin C-terminal hydrolase [Yi 2007]; UCHL1 [Yi 2007]; Uchl3 [Yi 2007]; ubiquitin C-terminal hydrolase L1 [Susor 2007]; UCH-L1 [Susor 2007, Luo 2009]; ubiquitin carboxy-terminal hydrolase 1 [Luo 2009]

Protein in Monopterus albus: uchl1 (B5KNK6) (uchl1 (B5KNK6): gene uchl1) [Sun 2008b]
Natural substrates and products in Monopterus albus: Uch-L1, via the ubiquitin-proteasome system, may play an important role not only in gametogenesis, but also in the gonadal transformation process in the rice field eel [Sun 2008b]
Substrates and products in Monopterus albus: Uch-L1 binds to and interacts with monoubiqutin [Sun 2008b]; polyubiquitin + H2O -> ubiquitin [Sun 2008b]
Function in Monopterus albus: physiological function (Uch-L1 plays an important role in the maintenance of intracellular monoubiquitin levels by generating ubiquitin through the hydrolysis of polyubiquitinated proteins, and regulates the ubiquitin pathway. It is important in gametogenesis and gonadal transformation) [Sun 2008b]
Source tissue in Monopterus albus: brain (slight expression) [Sun 2008b]; brain (expression of both mRNA and protein) [Sun 2008b]; gonad (in male gonad epithelium) [Sun 2008b]; Uch-L1 is upregulated during gonadal transformation, especially from the beginning of the intersex stage onwards [Sun 2008b]; no expression in heart, liver, kidney, or spleen. Uch-L1 is upregulated during gonadal transformation from female to male, overview [Sun 2008b]; ovary (expression of both mRNA and protein mainly in the developing ovary and slightly in the mature ovary) [Sun 2008b]; ovary (slight expression, in degraded ovaries) [Sun 2008b]; ovotestis (during the intersex stage, both mRNA and protein is expressed in the male gonad epithelium and degraded ovary) [Sun 2008b]; ovotestis (dominant expression) [Sun 2008b]; spermatocyte [Sun 2008b]; spermatogonium [Sun 2008b]; testis (expression of both mRNA and protein in developing germ cells) [Sun 2008b]; testis (dominant expression) [Sun 2008b]
Subunits in Monopterus albus: dimer (SDS-PAGE, Uch-L1 undergoes dimerization and oligomerization in gonads, whereby the relative level of dimerization/oligomerization decreases during gonadal transformation. Rates of dimerization and oligomerization are high in ovary and lower in ovotestis, whereas monomers are mainly formed in testis) [Sun 2008b]; dimer (2 * 26000, SDS-PAGE, rates of dimerization and oligomerization are high in ovary and lower in ovotestis, whereas monomers are mainly formed in testis. The dimerization/oligomerization level of Uch-L1 decreases during gonadal transformation from female to male. UCH-L1 structure modelling) [Sun 2008b]; monomer (1 * 26000, SDS-PAGE, rates of dimerization and oligomerization are high in ovary and lower in ovotestis, whereas monomers are mainly formed in testis. The dimerization/oligomerization level of Uch-L1 decreases during gonadal transformation from female to male. UCH-L1 structure modelling) [Sun 2008b]
Molecular weight in Monopterus albus: 26000 Da (Western blot analysis) [Sun 2008b]
Cloning in Monopterus albus: gene uchl1, phylogenetic analysis [Sun 2008b]
Names used in Monopterus albus: Uch-L1 is a member of the Uch family [Sun 2008b]; ubiquitin C-terminal hydrolase-L1 [Sun 2008b]; ubiquitin carboxyl-terminal hydrolase-L1 [Sun 2008b]; UCH-L1 [Sun 2008b]

Protein in Drosophila melanogaster: SwissProt: P35122, PIR: S33955 [Wilkinson 1998]; studied in [Jin 2009, Thao 2012]
Natural substrates and products in Drosophila melanogaster: ubiquitin-peptide + H2O -> ? [Wilkinson 1998]
Substrates and products in Drosophila melanogaster: ubiquitinyl-peptide + H2O -> ubiquitin + peptide (catalyses the hydrolysis of an ester or amide bond involving the C-terminal Gly76 of ubiquitin) [Wilkinson 1998]; ubiquitin-magainin + H2O -> magainin + ubiquitin (is efficiently cleaved at the carboxyl terminus of ubquitin, yielding recombinant magainin with high antimicrobial activity) [Jin 2009]
Activators (+) in Drosophila melanogaster: 2-mercaptoethanol (active-site thiol is very sensitive to oxidation and requires reductants) [Wilkinson 1998]; DTT (active-site thiol is very sensitive to oxidation and requires reductants) [Wilkinson 1998]
Function in Drosophila melanogaster: physiological function (over-expression of dUCH in the eye imaginal discs induces a rough eye phenotype in the adult, at least partly resulting from the induction of caspase-dependent apoptosis followed by compensatory proliferation. The over-expression of dUCH specifically impairs R7 photoreceptor cell differentiation with a reduction in activated extracellular-signal regulated kinase signals. The dUCH-induced rough eye phenotype is rescued by co-expression of the sevenless gene or the Draf gene, a downstream component of the mitogen-activated protein kinase (MAPK) cascade) [Thao 2012]
Source tissue in Drosophila melanogaster: nurse cell [Wilkinson 1998]; ovary [Wilkinson 1998]; testis [Wilkinson 1998]
Subunits in Drosophila melanogaster: monomer (1 * 29000, SDS-PAGE or calculated from the deduced amino acid sequence) [Jin 2009]
Molecular weight in Drosophila melanogaster: 29000 Da (1 * 29000, SDS-PAGE or calculated from the deduced amino acid sequence) [Jin 2009]
pH optimum in Drosophila melanogaster: 7.5 [Wilkinson 1998]; 6 [Jin 2009]
Oxidation stability in Drosophila melanogaster: active-site thiol is very sensitive to oxidation and requires reductants [Wilkinson 1998]
Cloning in Drosophila melanogaster: active C-terminal His-tagged UCH expressed in Pichia pastoris [Jin 2009]
Purification in Drosophila melanogaster: recombinant UCH purified to homogeneity by gel filtration, fusion protein purified by Ni-NTA chromatography [Jin 2009]
Application in Drosophila melanogaster: molecular biology (Pichia pastoris is a robust system to express the secreted form of Drosophila melanogaster UCH) [Jin 2009]
Names used in Drosophila melanogaster: peptidase classification: clan CA, family C12, Merops ID: C12.001 [Wilkinson 1998]; ubiquitin carboxyl-terminal hydrolase [Jin 2009]; UCH [Jin 2009]; dUCH (Drosophila homologue of UCH-L1) [Thao 2012]

Protein in Oryctolagus cuniculus: studied in [Melandri 1996, Yamauchi 2008]
Substrates and products in Oryctolagus cuniculus: polyubiquitin + H2O -> ubiquitin [Melandri 1996]
Activators (+) in Oryctolagus cuniculus: ubiquitin (submicromolar concentrations activate while higher concentrations inhibit the enzyme, regulatory function, binding via 2 ubiquitin binding sites extending the active site) [Melandri 1996]
Inhibitors (-) in Oryctolagus cuniculus: ubiquitin (submicromolar concentrations activate while higher concentrations inhibit the enzyme, regulatory function, 2-step inhibition mechanism via 2 ubiquitin binding sites extending the active site) [Melandri 1996]; Ubiquitin aldehyde (inhibition in absence of ubiquitin, competitive to ubiquitin) [Melandri 1996]
Ki in Oryctolagus cuniculus: inhibition kinetics [Melandri 1996]; 0.0000001 mM for ubiquitin-aldehyde (at 0.0006 mM ubiquitin, pH 7.8, 25°C) [Melandri 1996]; 0.0000023 mM for ubiquitin-aldehyde (in absence of ubiquitin, pH 7.8, 25°C) [Melandri 1996]
KM in Oryctolagus cuniculus: kinetics [Melandri 1996]
Localisation in Oryctolagus cuniculus: cytoplasm (UCH-L1 is slightly expressed both in interneuron and motor neuron. After 3 hours ischemia, UCH-L1 is upregulated in cytoplasm of both neurons. After 6 hours, UCH-L1 in cytoplasm is preserved in motor neuron, whereas it returns to almost the same level as the sham group in interneuron) [Yamauchi 2008]; UCH-L1 is not detectable in nuclei of interneuron and motor neuron. UCH-L1 is upregulated strongly at 3 hours and somewhat decreased at 6 hours of ischemia, is well preserved until 1 day, whereas it is not detectable in nuclei of motor neuron after ischemia [Yamauchi 2008]
Source tissue in Oryctolagus cuniculus: reticulocyte [Melandri 1996]; neuron (interneuron and motor neuron) [Yamauchi 2008]; spinal cord [Yamauchi 2008]
Molecular weight in Oryctolagus cuniculus: 25000 Da (Western blot analysis) [Yamauchi 2008]
pH optimum in Oryctolagus cuniculus: 7.8 (assay at) [Melandri 1996]
Temperature optimum in Oryctolagus cuniculus: 25 °C (assay at) [Melandri 1996]
Application in Oryctolagus cuniculus: medicine (transient ischemia induces selective delayed motor neuronal death and affects the profile of expression of ubiquitin, parkin, and UCH-L1. Vulnerability of motor neuron of the spinal cord may be partially attributed to the different response in ubiquitin-mediated stress response after transient ischemia) [Yamauchi 2008]
Names used in Oryctolagus cuniculus: ubiquitin carboxy-terminal hydrolase 1 [Yamauchi 2008]; UCH-L1 [Yamauchi 2008]

Protein in Ictalurus punctatus: B6E460 (gene UCHL5) [Yeh 2010]
Natural substrates and products in Ictalurus punctatus: polyubiquitin + H2O -> ubiquitin (UCHL5 deubiquitylates the polyubiquitin chain into ubiquitin) [Yeh 2010]
Function in Ictalurus punctatus: physiological function (UCHL5 is involved in the ubiquitin-proteasome pathway) [Yeh 2010]
Source tissue in Ictalurus punctatus: gill [Yeh 2010]; head [Yeh 2010]; intestine [Yeh 2010]; kidney [Yeh 2010]; liver [Yeh 2010]; UCHL5 is constitutively expressed in several tissues, expression analysis, overview [Yeh 2010]; skin [Yeh 2010]; spleen [Yeh 2010]
Subunits in Ictalurus punctatus: x * 37600, about, UCHL5, sequence calculation [Yeh 2010]
Molecular weight in Ictalurus punctatus: 37600 Da (x * 37600, about, UCHL5, sequence calculation) [Yeh 2010]
pI in Ictalurus punctatus: 4.84 (UCHL5, sequence calculation) [Yeh 2010]
Cloning in Ictalurus punctatus: gene UCHL5, DNA and amino acid sequence determination and analysis [Yeh 2010]
Names used in Ictalurus punctatus: PA-700 associated isopeptidase [Yeh 2010]; ubiquitin carboxyl-terminal hydrolase L5 [Yeh 2010]; UCHL5 [Yeh 2010]

Protein in Oryza sativa: Os02g0180100 (Q6ETK2), Os02g0822200 (Q6K6Z5) (ssp. japonica cv. Zhonghua11; Os02g0180100 (Q6ETK2): ssp. japonica cv. Zhonghua11; Os02g0822200 (Q6K6Z5): ssp. japonica cv. Zhonghua11) [Wang 2018]
Substrates and products in Oryza sativa: NEDD8-7-amido-4-methylcoumarin + H2O -> NEDD8 + 7-amino-4-methylcoumarin [Wang 2018]; ubiquitin-7-amido-4-methylcoumarin + H2O -> ubiquitin + 7-amino-4-methylcoumarin [Wang 2018]
KM in Oryza sativa: 0.000173 mM for NEDD8-7-amido-4-methylcoumarin (pH 8.0, temperature not specified in the publication, ubiquitin C-terminal hydrolase OsUCH3) [Wang 2018]; 0.000185 mM for ubiquitin-7-amido-4-methylcoumarin (pH 8.0, temperature not specified in the publication, ubiquitin C-terminal hydrolase OsUCH3) [Wang 2018]
kcat in Oryza sativa: 7.46 s-1 for ubiquitin-7-amido-4-methylcoumarin (pH 8.0, temperature not specified in the publication, ubiquitin C-terminal hydrolase OsUCH3) [Wang 2018]; 17.22 s-1 for NEDD8-7-amido-4-methylcoumarin (pH 8.0, temperature not specified in the publication, ubiquitin C-terminal hydrolase OsUCH3) [Wang 2018]
kcat/KM in Oryza sativa: 40324 mM-1 s-1 for ubiquitin-7-amido-4-methylcoumarin (pH 8.0, temperature not specified in the publication, ubiquitin C-terminal hydrolase OsUCH3) [Wang 2018]; 99537 mM-1 s-1 for NEDD8-7-amido-4-methylcoumarin (pH 8.0, temperature not specified in the publication, ubiquitin C-terminal hydrolase OsUCH3) [Wang 2018]
Source tissue in Oryza sativa: stamen [Wang 2018]
pH optimum in Oryza sativa: 8 (assay at) [Wang 2018]
Cloning in Oryza sativa: expressed by the pCold TF cold shock expression system in Escherichia coli [Wang 2018]
Names used in Oryza sativa: OsUCH1 (Os02g08370) [Wang 2018]; OsUCH2 (Os02g57630) [Wang 2018]; OsUCH3 (Os02g43760) [Wang 2018]; OsUCH4 (Os04g46190) [Wang 2018]; OsUCH5 (Os04g57190) [Wang 2018]; ubiquitin C-terminal hydrolase [Wang 2018]

Protein in Macaca fascicularis: UCHL1 (Q60HC8) (cynomolgus monkeys) [Sekiguchi 2005]
Natural substrates and products in Macaca fascicularis: the enzyme is necessary for placental and fetal development [Sekiguchi 2005]
Source tissue in Macaca fascicularis: chorionic plate [Sekiguchi 2005]; chorionic villus [Sekiguchi 2005]; cytotrophoblast [Sekiguchi 2005]; cytotrophoblast (of chorionic plate and villi) [Sekiguchi 2005]; decidua basalis [Sekiguchi 2005]; decidual cell [Sekiguchi 2005]; decidual cell (of decidua basalis) [Sekiguchi 2005]; placenta (decidua basalis, the amount of UCH-L1 increases during pregnancy progression) [Sekiguchi 2005]; placenta (UCH-L1 is necessary for placental and fetal development in primate placenta) [Sekiguchi 2005]
Subunits in Macaca fascicularis: x * 28000, SDS-PAGE [Sekiguchi 2005]
Molecular weight in Macaca fascicularis: 28000 Da (x * 28000, SDS-PAGE) [Sekiguchi 2005]
Names used in Macaca fascicularis: ubiquitin carboxyl-terminal hydrolase-L1 [Sekiguchi 2005]; UCH-L1 [Sekiguchi 2005]

Protein in Caenorhabditis elegans: gene cyk-3, defects are lethal [Kaitna 2002]; variant Bristol [Ha 2006]
Natural substrates and products in Caenorhabditis elegans: ubiquitin-protein + H2O -> ubiquitin + protein (enzyme is crucial for polarization of the actin cytoskeleton, to segregate germline determinants, to assemble an intact cleavage furrow, for cytokinesis and to maintain osmotic balance and execute actin-dependent processes in the early embryo) [Kaitna 2002]
Substrates and products in Caenorhabditis elegans: linear ubiquitin-beta-galactosidase + H2O -> ubiquitin + protein (recombinant fusion protein co-expressed with the enzyme in Escherichia coli) [Kaitna 2002]
Inhibitors (-) in Caenorhabditis elegans: RNAi (knockdown of UCHL1, leads to short lifespan of animals and earlier accumulation of aging specific lipofucsin with increasing age when compared with the wild-type) [Ha 2006]
Source tissue in Caenorhabditis elegans: embryo (early stage) [Kaitna 2002]
Variants in Caenorhabditis elegans: gene cyk-3 null mutants are lethal, mutants fail to polarize the actin cytoskeleton, to segregate germline determinants, to assemble an intact cleavage furrow, and are intrinsically defective in osmotic regulation and cytokinesis, the latter defect can be partially rescued by providing osmotic support [Kaitna 2002]
Cloning in Caenorhabditis elegans: gene cyk-3, chromosome mapping, co-expression of cyk-3 with Doa4p of Saccharomyces cerevisiae and ubiquitin-beta-galactosidase fusion protein in Escherichia coli [Kaitna 2002]
Application in Caenorhabditis elegans: UCHL1 is related to cellular senescence process [Ha 2006]
Names used in Caenorhabditis elegans: ubiquitin carboxy-terminal hydrolase L1 [Ha 2006]; ubiquitin carboxyl terminal hydrolase L1 [Ha 2006]; UCHL1 [Ha 2006]

References:
[Wilkinson 1998] Wilkinson, K.D. Ubiquitin C-terminal hydroase (1998), Handbook of proteolytic enzymes (Barrett, A. J. , Rawlings, N. D. , Woessner, J. F. , eds. ) Academic Press, , 660-663.
[Mildner 1999] Mildner, A.M.; Paddock, D.J.; LeCureux, L.W.; Leone, J.W.; Anderson, D.C.; Tomasselli, A.G.; Heinrikson, R.L. Production of chemokines CTAPIII and NAP/2 by digestion of recombinant ubiquitin-CTAPII with yeast ubiquitin C-terminal hydrolase and human immunodeficiency virus protease (1999), Protein Expr. Purif., 16, 347-354.
[Woo 1997] Woo, S.K.; Baek, S.H.; Lee, J.L.; Yoo, Y.J.; Cho, C.M.; Kang, M.S.; Chung, C.H. Purification and characterization of a new ubiquitin C-terminal hydrolase (UCH-1) with isopeptidase activity from chick skeletal muscle (1997), J. Biochem., 121, 684-689.
[Woo 1995] Woo, S.K.; Lee, J.I.; Park, I.K.; Yoo, Y.J.; Cho, C.M.; Kang, M.S.; Ha, D.B.; Tanaka, K.; Chung, C.H. Multiple Ubiquitin C-terminal Hydrolases from Chick Skeletal Muscle (1995), J. Biol. Chem., 270, 18766-18773.
[Liu 1989] Liu, C.C.; Miller, H.I.; Kohr, W.J.; Silber, J.I. Purification of a ubiquitin protein peptidase from yeast with efficient in vitro assays (1989), J. Biol. Chem., 264, 20331-20338.
[Matsui 1982] Matsui, S.; Sandberg, A.A.; Negoro, S.; Seon, B.K.; Goldstein, G. Isopeptidase: a novel eukaryotic enzyme that cleaves isopeptide bonds (1982), Proc. Natl. Acad. Sci. USA, 79, 1535-1539.
[Melandri 1996] Melandri, F.; Grenier, L.; Plamondon, L.; Huskey, W.P.; Stein, R.L. Kinetic studies on the inhibition of isopeptidase T by ubiquitin aldehyde (1996), Biochemistry, 35, 12893-12900.
[Baek 1997] Baek, S.H.; Woo, S.K.; Lee, J.I.; Yoo, Y.J.; Cho, C.M.; Kang, M.S.; Tanaka, K.; Chung, C.H. New de-ubiquitinating enzyme, ubiquitin C-terminal hydrolase 8, in chick skeletal muscle (1997), Biochem. J., 325, 325-330.
[Dupre 2001] Dupre, S.; Haguenauer-Tsapis, R. Deubiquitination step in the endocytic pathway of yeast plasma membrane proteins: crucial role of Doa4p ubiquitin isopeptidase (2001), Mol. Cell. Biol., 21, 4482-4494.
[Kaitna 2002] Kaitna, S.; Schnabel, H.; Schnabel, R.; Hyman, A.A.; Glotzer, M. A ubiquitin C-terminal hydrolase is required to maintain osmotic balance and execute actin-dependent processes in the early C. elegans embryo (2002), J. Cell Sci., 115, 2293-2302.
[Sekiguchi 2005] Sekiguchi, S.; Takatori, A.; Negishi, T.; Kwon, J.; Kokubo, T.; Ishii, Y.; Kyuwa, S.; Yoshikawa, Y. Localization of ubiquitin carboxyl-terminal hydrolase-L1 in cynomolgus monkey placentas (2005), Placenta, 26, 99-103.
[Yi 2007] Yi, Y.J.; Manandhar, G.; Sutovsky, M.; Li, R.; Jonakova, V.; Oko, R.; Park, C.S.; Prather, R.S.; Sutovsky, P. Ubiquitin C-terminal hydrolase-activity is involved in sperm acrosomal function and anti-polyspermy defense during porcine fertilization (2007), Biol. Reprod., 77, 780-793.
[Nikko 2007a] Nikko, E.; Andre, B. Split-ubiquitin two-hybrid assay to analyze protein-protein interactions at the endosome: application to Saccharomyces cerevisiae Bro1 interacting with ESCRT complexes, the Doa4 ubiquitin hydrolase, and the Rsp5 ubiquitin ligase (2007), Eukaryot. Cell, 6, 1266-1277.
[Moon 2007] Moon, W.J.; Hwang, D.K.; Park, E.J.; Kim, Y.M.; Chae, Y.K. Recombinant expression, isotope labeling, refolding, and purification of an antimicrobial peptide, piscidin (2007), Protein Expr. Purif., 51, 141-146.
[Yu 2007] Yu, H.A.; Kim, S.G.; Kim, E.J.; Lee, W.J.; Kim, D.O.; Park, K.; Park, Y.C.; Seo, J.H. Characterization of ubiquitin C-terminal hydrolase 1 (YUH1) from Saccharomyces cerevisiae expressed in recombinant Escherichia coli (2007), Protein Expr. Purif., 56, 20-26.
[Ha 2006] Ha, M.K.; Soo Cho, J.; Baik, O.R.; Lee, K.H.; Koo, H.S.; Chung, K.Y. Caenorhabditis elegans as a screening tool for the endothelial cell-derived putative aging-related proteins detected by proteomic analysis (2006), Proteomics, 6, 3339-3351.
[Susor 2007] Susor, A.; Ellederova, Z.; Jelinkova, L.; Halada, P.; Kavan, D.; Kubelka, M.; Kovarova, H. Proteomic analysis of porcine oocytes during in vitro maturation reveals essential role for the ubiquitin C-terminal hydrolase-L1 (2007), Reproduction, 134, 559-568.
[Yamauchi 2008] Yamauchi, T.; Sakurai, M.; Abe, K.; Matsumiya, G.; Sawa, Y. Ubiquitin-mediated stress response in the spinal cord after transient ischemia (2008), Stroke, 39, 1883-1889.
[Nikko 2007b] Nikko, E.; Andre, B. Evidence for a direct role of the Doa4 deubiquitinating enzyme in protein sorting into the MVB pathway (2007), Traffic, 8, 566-581.
[Sun 2008b] Sun, J.; Shang, X.; Tian, Y.; Zhao, W.; He, Y.; Chen, K.; Cheng, H.; Zhou, R. Ubiquitin C-terminal hydrolase-L1 (Uch-L1) correlates with gonadal transformation in the rice field eel (2008), FEBS J., 275, 242-249.
[Jin 2009] Jin, F.L.; Xu, X.X.; Yu, X.Q.; Ren, S.X. High-level expression of active recombinant ubiquitin carboxyl-terminal hydrolase of Drosophila melanogaster in Pichia pastoris (2009), Protein Expr. Purif., 65, 115-121.
[Luo 2009] Luo, J.; Megee, S.; Dobrinski, I. Asymmetric distribution of UCH-L1 in spermatogonia is associated with maintenance and differentiation of spermatogonial stem cells (2009), J. Cell. Physiol., 220, 460-468.
[Yeh 2010] Yeh, H.Y.; Klesius, P.H. Characterization and tissue expression of channel catfish (Ictalurus punctatus Rafinesque, 1818) ubiquitin carboxyl-terminal hydrolase L5 (UCHL5) cDNA (2010), Mol. Biol. Rep., 37, 1229-1234.
[Thao 2012] Thao, D.T.; An, P.N.; Yamaguchi, M.; LinhThuoc, T. Overexpression of ubiquitin carboxyl terminal hydrolase impairs multiple pathways during eye development in Drosophila melanogaster (2012), Cell Tissue Res., 348, 453-463.
[Wang 2018] Wang, D.H.; Song, W.; Wei, S.W.; Zheng, Y.F.; Chen, Z.S.; Han, J.D.; Zhang, H.T.; Luo, J.C.; Qin, Y.M.; Xu, Z.H.; Bai, S.N. Characterization of the ubiquitin C-terminal hydrolase and ubiquitin-specific protease families in rice (Oryza sativa) (2018), Front. Plant Sci., 9, 1636 .